Selenocysteinyl-tRNA(Sec) biosynthesis in Coxiella burnetii (strain Dugway 5J108-111)

Class: Aminoacyl-tRNA biosynthesis

Sub-pathway: L-seryl-tRNA(Sec) from L-serine and tRNA(Sec)
Step 1 of 1: Serine--tRNA ligase, gene serS (CBUD_1278), UniProt A9KFP4, EC 6.1.1.11
  tRNA(Ser) + L-serine + ATP = L-seryl-tRNA(Ser) + AMP + diphosphate + H(+) [RHEA:12292]
  tRNA(Sec) + L-serine + ATP = L-seryl-tRNA(Sec) + AMP + diphosphate + H(+) [RHEA:42580]
  Location: Cytoplasm
  Evidence for the pathway: by sequence model
